ACOT7: pathway-derived functional interactions
Reactome functional interaction network. Organism: Homo sapiens.

- ACOT7 is acted on by [activation] PCTP.